Organism: Pseudomonas aeruginosa UCBPP-PA14
EC: 6.3.2.1
Copies in the complex: 2

## Function
Catalyzes the condensation of pantoate with beta-alanine in an ATP-dependent reaction via a pantoyl-adenylate intermediate.

## Reactions catalysed
β-Alanine + Adenosine triphosphate + (R)-pantoate => Adenosine monophosphate + Pyrophosphate + Hydrogen Ion + Pantothenic acid

Enzyme or complex: pantothenate synthetase (Pantothenate synthetase, panC, UniProt Q02FU2)